Caption: DY and 5-FU synergistically promoted the generation of ROS in CRC cells and triggered a mitochondria disruption (cytochrome c release) by boosting the ratio of Bax/Bcl-2, which then activated caspase-9/3 and PARP. A combination of GA, CA and EA exhibited comparable synergistic effects on 5-FU cytotoxicity to DY water extract, but the underlying mechanism needs to be explored.
Paper: Sanguisorba officinalis L synergistically enhanced 5-fluorouracil cytotoxicity in colorectal cancer cells by promoting a reactive oxygen species-mediated, mitochondria-caspase-dependent apoptotic pathway. Meng-ping Liu, et al. Sci Rep. 2016;6:34245. PMC5037464, F7
Pathway figure: Sanguisorba officinalis L synergistically enhanced 5-fluorouracil cytotoxicity in colorectal cancer cells by promoting a reactive oxygen species-mediated, mitochondria-caspase-dependent apoptotic pathway
